superpathway of C28 brassinosteroid biosynthesis (part 2 of 2)

Organisms with evidence: Arabidopsis thaliana
Source: PlantCyc 17.0

Reactions in order (part 2 of 2):
22. 6α-hydroxy-6-deoxocastasterone + a reduced [NADPH-hemoprotein reductase] + dioxygen => castasterone + an oxidized [NADPH-hemoprotein reductase] + H2O (EC 1.14.19; RXN-779)
   enzyme: castasterone synthase [Arabidopsis thaliana], encoded by CYP85A2 (AT3G30180); evidence: PMID 12529536, 18685225. Note: CYP85A2 is a multi-functional enzyme. First it was found to be a brassinosteroid C-6 oxidase. Using a yeast transformation system, CYP85A2 was found to catalyze multiple steps in brassinosteroid biosynthesis, specifically C-6 oxidation of 6-deoxoteasterone to teasterone, 3-dehydro-6-deoxoteasterone to 3-dehydroteasterone, 6-deoxotyphasterol to typhasterol, and 6-deoxocastasterone to castasterone. CYP85A2 is a stronger C-6 oxidase than its homolog CYP85A1. In addition to be a brassinosteroid C-6 oxidase, CYP85A2 was shown to be a brassinolide synthase catalyzing the last lactonization step in brassinosteroid biosynthesis [PMID 16024588, 15710611]. In a most recent publication, CYP85A2 was found to be able to convert teasterone and typhasterol to 7-ox-teasterone and 7-ox-typhasterol respectively. It indicated that CYP85A2 also catalyzes lactonization reactions of teasterone and typhasterol. Both 7-ox-teasterone and 7-ox-typhasterol were detected in Arabidopsis and were found more active than teasterone and typhasterol on stimulating hypocotyl elongation.
   enzyme: 6α-hydroxy-castasterone C6-oxidase [Arabidopsis thaliana], encoded by CYP85A1 (AT5G38970); evidence: PMID 11402205. Note: The biosynthesis of brassinosteroids is branched two parallel pathways, the early and late C-6 oxidation pathways according to the C-6 oxidation status of the compounds. In Arabidopsis, the C-6 oxidation of many brassinosteroids (but not all) is catalyzed by a steroid-6-oxidase encoded by the AtBR6Ox gene. This protein has characteristics of cytochrome P450 (consensus heme-binding sequence, N-terminal hydrophobic anchor-domain to the endoplasmic reticulum) and is designated CYP85A1. This steroid -6-oxidase has a broad substrate specificity and, when expressed in yeast, can catalyze the conversion of 6-deoxoteasterone to teasterone, 3-dehydro-6-deoxoteasterone to 3-dehydroteasterone, 6-deoxothyphasterol to typhasterol and 6-deoxocastasterone to castasterone. At the time of this review the enzyme has not been purified.
   enzyme: castasterone synthase [Solanum lycopersicum], encoded by CYP85A3; evidence: PMID 15710611. Note: The recombinant Lycopersicon esculentum CYP85A3 gene expressed into yeast was able to catalyze the conversion of 6-deoxocastasterone to both castasterone and brassinolide.
23. castasterone + a reduced [NADPH-hemoprotein reductase] + dioxygen => brassinolide + an oxidized [NADPH-hemoprotein reductase] + H2O (EC 1.14.14.180; RXN-720)
   enzyme: brassinolide synthase [Arabidopsis thaliana], encoded by CYP85A2 (AT3G30180); evidence: PMID 12529536, 18685225. Note: CYP85A2 is a multi-functional enzyme. First it was found to be a brassinosteroid C-6 oxidase. Using a yeast transformation system, CYP85A2 was found to catalyze multiple steps in brassinosteroid biosynthesis, specifically C-6 oxidation of 6-deoxoteasterone to teasterone, 3-dehydro-6-deoxoteasterone to 3-dehydroteasterone, 6-deoxotyphasterol to typhasterol, and 6-deoxocastasterone to castasterone. CYP85A2 is a stronger C-6 oxidase than its homolog CYP85A1. In addition to be a brassinosteroid C-6 oxidase, CYP85A2 was shown to be a brassinolide synthase catalyzing the last lactonization step in brassinosteroid biosynthesis [PMID 16024588, 15710611]. In a most recent publication, CYP85A2 was found to be able to convert teasterone and typhasterol to 7-ox-teasterone and 7-ox-typhasterol respectively. It indicated that CYP85A2 also catalyzes lactonization reactions of teasterone and typhasterol. Both 7-ox-teasterone and 7-ox-typhasterol were detected in Arabidopsis and were found more active than teasterone and typhasterol on stimulating hypocotyl elongation.
   enzyme: brassinolide synthase [Solanum lycopersicum], encoded by CYP85A3; evidence: PMID 15710611. Note: The recombinant Lycopersicon esculentum CYP85A3 gene expressed into yeast was able to catalyze the conversion of 6-deoxocastasterone to both castasterone and brassinolide.
[brassinolide biosynthesis I]
24. 6-deoxotyphasterol + dioxygen + a reduced [NADPH-hemoprotein reductase] => 6-hydroxytyphasterol + H2O + an oxidized [NADPH-hemoprotein reductase] (EC 1.14.14; RXN-4241)
   enzyme: 6-deoxotyphasterol 6-oxidase [Arabidopsis thaliana], encoded by CYP85A2 (AT3G30180); evidence: PMID 12529536, 18685225. Note: CYP85A2 is a multi-functional enzyme. First it was found to be a brassinosteroid C-6 oxidase. Using a yeast transformation system, CYP85A2 was found to catalyze multiple steps in brassinosteroid biosynthesis, specifically C-6 oxidation of 6-deoxoteasterone to teasterone, 3-dehydro-6-deoxoteasterone to 3-dehydroteasterone, 6-deoxotyphasterol to typhasterol, and 6-deoxocastasterone to castasterone. CYP85A2 is a stronger C-6 oxidase than its homolog CYP85A1. In addition to be a brassinosteroid C-6 oxidase, CYP85A2 was shown to be a brassinolide synthase catalyzing the last lactonization step in brassinosteroid biosynthesis [PMID 16024588, 15710611]. In a most recent publication, CYP85A2 was found to be able to convert teasterone and typhasterol to 7-ox-teasterone and 7-ox-typhasterol respectively. It indicated that CYP85A2 also catalyzes lactonization reactions of teasterone and typhasterol. Both 7-ox-teasterone and 7-ox-typhasterol were detected in Arabidopsis and were found more active than teasterone and typhasterol on stimulating hypocotyl elongation.
   enzyme: 6-deoxotyphasterol C6-oxidase [Arabidopsis thaliana], encoded by CYP85A1 (AT5G38970); evidence: PMID 11402205. Note: The biosynthesis of brassinosteroids is branched two parallel pathways, the early and late C-6 oxidation pathways according to the C-6 oxidation status of the compounds. In Arabidopsis, the C-6 oxidation of many brassinosteroids (but not all) is catalyzed by a steroid-6-oxidase encoded by the AtBR6Ox gene. This protein has characteristics of cytochrome P450 (consensus heme-binding sequence, N-terminal hydrophobic anchor-domain to the endoplasmic reticulum) and is designated CYP85A1. This steroid -6-oxidase has a broad substrate specificity and, when expressed in yeast, can catalyze the conversion of 6-deoxoteasterone to teasterone, 3-dehydro-6-deoxoteasterone to 3-dehydroteasterone, 6-deoxothyphasterol to typhasterol and 6-deoxocastasterone to castasterone. At the time of this review the enzyme has not been purified.
   follows step 17
25. 6-hydroxytyphasterol + a reduced [NADPH-hemoprotein reductase] + dioxygen => typhasterol + an oxidized [NADPH-hemoprotein reductase] + H2O (EC 1.14.19; RXN-16171)
   enzyme: 6-hydroxytyphasterol 6-dehydrogenase [Arabidopsis thaliana], encoded by CYP85A2 (AT3G30180); evidence: PMID 12529536, 18685225. Note: CYP85A2 is a multi-functional enzyme. First it was found to be a brassinosteroid C-6 oxidase. Using a yeast transformation system, CYP85A2 was found to catalyze multiple steps in brassinosteroid biosynthesis, specifically C-6 oxidation of 6-deoxoteasterone to teasterone, 3-dehydro-6-deoxoteasterone to 3-dehydroteasterone, 6-deoxotyphasterol to typhasterol, and 6-deoxocastasterone to castasterone. CYP85A2 is a stronger C-6 oxidase than its homolog CYP85A1. In addition to be a brassinosteroid C-6 oxidase, CYP85A2 was shown to be a brassinolide synthase catalyzing the last lactonization step in brassinosteroid biosynthesis [PMID 16024588, 15710611]. In a most recent publication, CYP85A2 was found to be able to convert teasterone and typhasterol to 7-ox-teasterone and 7-ox-typhasterol respectively. It indicated that CYP85A2 also catalyzes lactonization reactions of teasterone and typhasterol. Both 7-ox-teasterone and 7-ox-typhasterol were detected in Arabidopsis and were found more active than teasterone and typhasterol on stimulating hypocotyl elongation.
   enzyme: 6-hydroxytyphasterol 6-dehydrogenase [Arabidopsis thaliana], encoded by CYP85A1 (AT5G38970); evidence: PMID 11402205. Note: The biosynthesis of brassinosteroids is branched two parallel pathways, the early and late C-6 oxidation pathways according to the C-6 oxidation status of the compounds. In Arabidopsis, the C-6 oxidation of many brassinosteroids (but not all) is catalyzed by a steroid-6-oxidase encoded by the AtBR6Ox gene. This protein has characteristics of cytochrome P450 (consensus heme-binding sequence, N-terminal hydrophobic anchor-domain to the endoplasmic reticulum) and is designated CYP85A1. This steroid -6-oxidase has a broad substrate specificity and, when expressed in yeast, can catalyze the conversion of 6-deoxoteasterone to teasterone, 3-dehydro-6-deoxoteasterone to 3-dehydroteasterone, 6-deoxothyphasterol to typhasterol and 6-deoxocastasterone to castasterone. At the time of this review the enzyme has not been purified.
26. 3-dehydro-6-deoxoteasterone + dioxygen + a reduced [NADPH-hemoprotein reductase] => 3-dehydro-6-hydroxyteasterone + H2O + an oxidized [NADPH-hemoprotein reductase] (EC 1.14.14; RXN-11535)
   enzyme: 3-dehydro-6-oxoteasterone 6-oxidase [Arabidopsis thaliana], encoded by CYP85A2 (AT3G30180); evidence: PMID 12529536, 18685225. Note: CYP85A2 is a multi-functional enzyme. First it was found to be a brassinosteroid C-6 oxidase. Using a yeast transformation system, CYP85A2 was found to catalyze multiple steps in brassinosteroid biosynthesis, specifically C-6 oxidation of 6-deoxoteasterone to teasterone, 3-dehydro-6-deoxoteasterone to 3-dehydroteasterone, 6-deoxotyphasterol to typhasterol, and 6-deoxocastasterone to castasterone. CYP85A2 is a stronger C-6 oxidase than its homolog CYP85A1. In addition to be a brassinosteroid C-6 oxidase, CYP85A2 was shown to be a brassinolide synthase catalyzing the last lactonization step in brassinosteroid biosynthesis [PMID 16024588, 15710611]. In a most recent publication, CYP85A2 was found to be able to convert teasterone and typhasterol to 7-ox-teasterone and 7-ox-typhasterol respectively. It indicated that CYP85A2 also catalyzes lactonization reactions of teasterone and typhasterol. Both 7-ox-teasterone and 7-ox-typhasterol were detected in Arabidopsis and were found more active than teasterone and typhasterol on stimulating hypocotyl elongation.
   enzyme: 3-dehydro-6-deoxoteasterone 6-oxidase [Arabidopsis thaliana], encoded by CYP85A1 (AT5G38970); evidence: PMID 11402205. Note: The biosynthesis of brassinosteroids is branched two parallel pathways, the early and late C-6 oxidation pathways according to the C-6 oxidation status of the compounds. In Arabidopsis, the C-6 oxidation of many brassinosteroids (but not all) is catalyzed by a steroid-6-oxidase encoded by the AtBR6Ox gene. This protein has characteristics of cytochrome P450 (consensus heme-binding sequence, N-terminal hydrophobic anchor-domain to the endoplasmic reticulum) and is designated CYP85A1. This steroid -6-oxidase has a broad substrate specificity and, when expressed in yeast, can catalyze the conversion of 6-deoxoteasterone to teasterone, 3-dehydro-6-deoxoteasterone to 3-dehydroteasterone, 6-deoxothyphasterol to typhasterol and 6-deoxocastasterone to castasterone. At the time of this review the enzyme has not been purified.
   follows step 10
27. 3-dehydro-6-hydroxyteasterone + a reduced [NADPH-hemoprotein reductase] + dioxygen => 3-dehydroteasterone + an oxidized [NADPH-hemoprotein reductase] + H2O (EC 1.14.19; RXN-16173)
   enzyme: 3-dehydro-6-hydroxyteasterone 6-dehydrogenase [Arabidopsis thaliana], encoded by CYP85A2 (AT3G30180); evidence: PMID 12529536, 18685225. Note: CYP85A2 is a multi-functional enzyme. First it was found to be a brassinosteroid C-6 oxidase. Using a yeast transformation system, CYP85A2 was found to catalyze multiple steps in brassinosteroid biosynthesis, specifically C-6 oxidation of 6-deoxoteasterone to teasterone, 3-dehydro-6-deoxoteasterone to 3-dehydroteasterone, 6-deoxotyphasterol to typhasterol, and 6-deoxocastasterone to castasterone. CYP85A2 is a stronger C-6 oxidase than its homolog CYP85A1. In addition to be a brassinosteroid C-6 oxidase, CYP85A2 was shown to be a brassinolide synthase catalyzing the last lactonization step in brassinosteroid biosynthesis [PMID 16024588, 15710611]. In a most recent publication, CYP85A2 was found to be able to convert teasterone and typhasterol to 7-ox-teasterone and 7-ox-typhasterol respectively. It indicated that CYP85A2 also catalyzes lactonization reactions of teasterone and typhasterol. Both 7-ox-teasterone and 7-ox-typhasterol were detected in Arabidopsis and were found more active than teasterone and typhasterol on stimulating hypocotyl elongation.
   enzyme: 3-dehydro-6-hydroxyteasterone 6-dehydrogenase [Arabidopsis thaliana], encoded by CYP85A1 (AT5G38970); evidence: PMID 11402205. Note: The biosynthesis of brassinosteroids is branched two parallel pathways, the early and late C-6 oxidation pathways according to the C-6 oxidation status of the compounds. In Arabidopsis, the C-6 oxidation of many brassinosteroids (but not all) is catalyzed by a steroid-6-oxidase encoded by the AtBR6Ox gene. This protein has characteristics of cytochrome P450 (consensus heme-binding sequence, N-terminal hydrophobic anchor-domain to the endoplasmic reticulum) and is designated CYP85A1. This steroid -6-oxidase has a broad substrate specificity and, when expressed in yeast, can catalyze the conversion of 6-deoxoteasterone to teasterone, 3-dehydro-6-deoxoteasterone to 3-dehydroteasterone, 6-deoxothyphasterol to typhasterol and 6-deoxocastasterone to castasterone. At the time of this review the enzyme has not been purified.
28. 6-deoxoteasterone + dioxygen + a reduced [NADPH-hemoprotein reductase] => 6-hydroxyteasterone + H2O + an oxidized [NADPH-hemoprotein reductase] (EC 1.14.14; RXN-11536)
   enzyme: 6-deoxoteasterone 6-oxidase [Arabidopsis thaliana], encoded by CYP85A2 (AT3G30180); evidence: PMID 12529536, 18685225. Note: CYP85A2 is a multi-functional enzyme. First it was found to be a brassinosteroid C-6 oxidase. Using a yeast transformation system, CYP85A2 was found to catalyze multiple steps in brassinosteroid biosynthesis, specifically C-6 oxidation of 6-deoxoteasterone to teasterone, 3-dehydro-6-deoxoteasterone to 3-dehydroteasterone, 6-deoxotyphasterol to typhasterol, and 6-deoxocastasterone to castasterone. CYP85A2 is a stronger C-6 oxidase than its homolog CYP85A1. In addition to be a brassinosteroid C-6 oxidase, CYP85A2 was shown to be a brassinolide synthase catalyzing the last lactonization step in brassinosteroid biosynthesis [PMID 16024588, 15710611]. In a most recent publication, CYP85A2 was found to be able to convert teasterone and typhasterol to 7-ox-teasterone and 7-ox-typhasterol respectively. It indicated that CYP85A2 also catalyzes lactonization reactions of teasterone and typhasterol. Both 7-ox-teasterone and 7-ox-typhasterol were detected in Arabidopsis and were found more active than teasterone and typhasterol on stimulating hypocotyl elongation.
   enzyme: 6-deoxoteasterone 6-oxidase [Arabidopsis thaliana], encoded by CYP85A1 (AT5G38970); evidence: PMID 11402205. Note: The biosynthesis of brassinosteroids is branched two parallel pathways, the early and late C-6 oxidation pathways according to the C-6 oxidation status of the compounds. In Arabidopsis, the C-6 oxidation of many brassinosteroids (but not all) is catalyzed by a steroid-6-oxidase encoded by the AtBR6Ox gene. This protein has characteristics of cytochrome P450 (consensus heme-binding sequence, N-terminal hydrophobic anchor-domain to the endoplasmic reticulum) and is designated CYP85A1. This steroid -6-oxidase has a broad substrate specificity and, when expressed in yeast, can catalyze the conversion of 6-deoxoteasterone to teasterone, 3-dehydro-6-deoxoteasterone to 3-dehydroteasterone, 6-deoxothyphasterol to typhasterol and 6-deoxocastasterone to castasterone. At the time of this review the enzyme has not been purified.
   follows step 9
29. 6-hydroxyteasterone + a reduced [NADPH-hemoprotein reductase] + dioxygen => teasterone + an oxidized [NADPH-hemoprotein reductase] + H2O (EC 1.14.19; RXN-16172)
   enzyme: 6-hydroxyteasterone 6-dehydrogenase [Arabidopsis thaliana], encoded by CYP85A2 (AT3G30180); evidence: PMID 12529536, 18685225. Note: CYP85A2 is a multi-functional enzyme. First it was found to be a brassinosteroid C-6 oxidase. Using a yeast transformation system, CYP85A2 was found to catalyze multiple steps in brassinosteroid biosynthesis, specifically C-6 oxidation of 6-deoxoteasterone to teasterone, 3-dehydro-6-deoxoteasterone to 3-dehydroteasterone, 6-deoxotyphasterol to typhasterol, and 6-deoxocastasterone to castasterone. CYP85A2 is a stronger C-6 oxidase than its homolog CYP85A1. In addition to be a brassinosteroid C-6 oxidase, CYP85A2 was shown to be a brassinolide synthase catalyzing the last lactonization step in brassinosteroid biosynthesis [PMID 16024588, 15710611]. In a most recent publication, CYP85A2 was found to be able to convert teasterone and typhasterol to 7-ox-teasterone and 7-ox-typhasterol respectively. It indicated that CYP85A2 also catalyzes lactonization reactions of teasterone and typhasterol. Both 7-ox-teasterone and 7-ox-typhasterol were detected in Arabidopsis and were found more active than teasterone and typhasterol on stimulating hypocotyl elongation.
   enzyme: 6-hydroxyteasterone 6-dehydrogenase [Arabidopsis thaliana], encoded by CYP85A1 (AT5G38970); evidence: PMID 11402205. Note: The biosynthesis of brassinosteroids is branched two parallel pathways, the early and late C-6 oxidation pathways according to the C-6 oxidation status of the compounds. In Arabidopsis, the C-6 oxidation of many brassinosteroids (but not all) is catalyzed by a steroid-6-oxidase encoded by the AtBR6Ox gene. This protein has characteristics of cytochrome P450 (consensus heme-binding sequence, N-terminal hydrophobic anchor-domain to the endoplasmic reticulum) and is designated CYP85A1. This steroid -6-oxidase has a broad substrate specificity and, when expressed in yeast, can catalyze the conversion of 6-deoxoteasterone to teasterone, 3-dehydro-6-deoxoteasterone to 3-dehydroteasterone, 6-deoxothyphasterol to typhasterol and 6-deoxocastasterone to castasterone. At the time of this review the enzyme has not been purified.
30. campestanol + dioxygen + a reduced two electron carrier => (6α)-hydroxycampestanol + H2O + an oxidized electron carrier (EC 1.14.99; RXN-713)
   no enzyme is linked to this step in the database
   follows step 7
31. (6α)-hydroxycampestanol + an oxidized electron carrier => 6-oxocampestanol + a reduced two electron carrier (RXN-714)
   no enzyme is linked to this step in the database
32. 6-oxocampestanol + dioxygen + a reduced [NADPH-hemoprotein reductase] => cathasterone + H2O + an oxidized [NADPH-hemoprotein reductase] (EC 1.14.14.178; RXN-715)
   enzyme: 6-oxocampestanol 22α-hydroxylase [Arabidopsis thaliana], encoded by CYP90B1 (AT3G50660); evidence: PMID 16460510, 11489171, 11319239, 12350224. Note: In Arabidopsis DWF4 encodes a cytochrome P450 monooxygenases described as a steroid 22α hydroxylase. The phenotype of Arabidopsis dwf4 mutant plants, shown to accumulate 22α-hydroxylated precursors, is rescued by feeding of 22α-hydroxylated brassinosteroids to the mutant plants. Similarly, the ectopic overexpression of the DWF4 cDNA increases the levels of 22α-hydroxylated brassinosteroids. Brassinazole, a triazole-type brassinosteroid biosynthesis inhibitor inducing dwarfism in various plant species, was shown to inhibit hydroxylation of brassinosteroids at position C-22 by binding the DWF4 protein. Key notes on the enzyme: Addition of brassinazole to the E.coli-expressed recombinant DWF4 protein induced a type II absorbance shift of the heme Soret band from 416 to 421 nm, indicating that the triazole group of brassinazole directly coordinates with the heme iron of DWF4. The dissociation constant Kd for brassinazole is 1.05 μM. Similarly, the triazole-type fungicide triadimefon was shown to induce a brassinosteroid-deficient phenotype and to bind the DWF4 protein (Kd=2.5 μM). In both experiments, the recombinant DWF4 proteins was unable to catalyze the conversion of campesterol to its hydroxylated form. The lack of electron-transport system (NADPH-cytochrome P450 reductase, cytochrome b5, NADH- cytochrome b5 reductase) in E.coli was postulated to be the cause of this observation [PMID 12350224, 11319239]. In a recent report, however, the gene was reported to have been expressed in E. coli from which it was partially purified. The recombinant protein was able to catalyze the hydroxylation of a variety of C27, C28 and C29 sterols: cholesterol (C27) was the best substrate, followed by campesterol (C28), while sitosterol (C29) was a poor substrate.
33. cathasterone + dioxygen + a reduced [NADPH-hemoprotein reductase] => teasterone + H2O + an oxidized [NADPH-hemoprotein reductase] (EC 1.14.14.147; RXN-716)
   enzyme: cathasterone 23α-hydroxylase [Arabidopsis thaliana], encoded by CYP90A1 (AT5G05690); evidence: PMID 8612270
34. teasterone + a reduced [NADPH-hemoprotein reductase] + dioxygen => 3-dehydroteasterone + an oxidized [NADPH-hemoprotein reductase] + H2O (EC 1.14.19.79; RXN-717)
   no enzyme is linked to this step in the database
   follows step 29
35. 3-dehydroteasterone + a reduced two electron carrier => typhasterol + an oxidized electron carrier (EC 1.1.99; RXN-718)
   no enzyme is linked to this step in the database
   follows step 27
36. typhasterol + dioxygen + a reduced [NADPH-hemoprotein reductase] => castasterone + H2O + an oxidized [NADPH-hemoprotein reductase] (EC 1.14.14; RXN-719)
   enzyme: typhasterol C-23 hydroxylase [Arabidopsis thaliana], encoded by CYP90D1 (AT3G13730); evidence: PMID 17138693. Note: CYP90C1 and CYP90D1 were found to be brassinosteroid (BR) C-23 hydroxylases involved in BR biosynthesis. They are functional redundant. Double mutants displayed the characteristic BR-deficient dwarf phenotype which was not seen in neither of the single mutants. CYP90C1 and CYP90D1 were expressed in insect cells, respectively. The recombinant proteins in the microsomal fractions were assayed for substrate specificities and enzyme activities. CYP90C1 and 90D1 exhibited similar enzyme kinetics in the in vitro assays. Both enzymes had much higher activities with substrates 3-epi-6-deoxocathasterone, (22S,24R)-22-hydroxy-5alpha-ergostan-3-one, and (22S,24R)-22-hydroxyergost-4-en-3-one. On the other hand, (22S)-22-hydroxycampesterol and 6-deoxocathasterone were poor substrates. Between the two enzymes, CYP90D1 had lower substrate Kms and higher enzyme efficiencies as measured by Kcat/Km.
   enzyme: typhasterol C-23 hydroxylase [Arabidopsis thaliana], encoded by CYP90C1 (AT4G36380); evidence: PMID 17138693, 15703058. Note: Two Arabidopsis mutant lines (null alleles) rot3-1 and rot3-4 could only be rescued by exogenous application of castasterone or brassinolide. Moreover, these lines accumulate two brassinolide intermediates: typhasterol and 6-deoxotyphasterol. It was therefore postulated that the product of this gene is likely to be involved in the conversion of TY to CS and 6-deoxo-TY to 6-deoxo-CS. CYP90C1 and CYP90D1 were later found to be brassinosteroid (BR) C-23 hydroxylases involved in BR biosynthesis. They are functional redundant. Double mutants displayed the characteristic BR-deficient dwarf phenotype which was not seen in neither of the single mutants. CYP90C1 and CYP90D1 were expressed in insect cells, respectively. The recombinant proteins in the microsomal fractions were assayed for substrate specificities and enzyme activities. CYP90C1 and 90D1 exhibited similar enzyme kinetics in the in vitro assays. Both enzymes had much higher activities with substrates 3-epi-6-deoxocathasterone, (22S,24R)-22-hydroxy-5alpha-ergostan-3-one, and (22S,24R)-22-hydroxyergost-4-en-3-one. On the other hand, (22S)-22-hydroxycampesterol and 6-deoxocathasterone were poor substrates. Between the two enzymes, CYP90D1 had lower substrate Kms and higher enzyme efficiencies as measured by Kcat/Km.
   follows step 25

Genes (11): CYP85A2, na1, DET2, CYP90B1, CYP90A1, SAX1, CYP90D1, CYP90C1, Zm00001d033180, CYP85A1, CYP85A3
